Brivanib (USAN)
KEGG drug D09589

Properties
  Formula: C19H19FN4O3
  Exact mass: 370.1441
  Mol weight: 370.38

Efficacy
  Antineoplastic, Angiogenesis inhibitor, Receptor tyrosine kinase inhibitor

Targets
  VEGFR2 (KDR)
  FGFR1 (CD331)

Pathways of the targets
  MAPK signaling pathway (hsa04010)
  PI3K-Akt signaling pathway (hsa04151)
  VEGF signaling pathway (hsa04370)

Class
  Antineoplastic
  DG01918  Tyrosine kinase inhibitor
  DG01917  Receptor tyrosine kinase inhibitor

Classification
  Drug groups > Antineoplastic > DG01918  Tyrosine kinase inhibitor > DG01917  Receptor tyrosine kinase inhibitor > DG01373  Brivanib
  Target-based classification of drugs > Protein kinases > Receptor tyrosine kinases (RTK) > FGFR family > FGFR1 (CD331)
  Target-based classification of drugs > Protein kinases > Receptor tyrosine kinases (RTK) > VEGFR family > VEGFR2 (KDR)

Comment
  Chemical structure group: DG01373

Cross-references
  CAS: 649735-46-6
  PubChem: 124490329
  LigandBox: D09589
